Type: complex
Organism: Homo sapiens

Curated causal relations that act on it:
1. CKM complex (complex: CCNC, CDK8, MED13L, MED12, MED13) down-regulates the activity of [this complex] by binding.
  Evidence (PMID 23563140; in vitro): We found that interaction of the CKM with Mediator's middle module interferes with CTD-dependent RNAPII binding to a previously unknown middle-module CTD-binding site and with the holoenzyme formation process. Taken together, our results reveal the basis for CKM repression, clarify the origin of the connection between CKM subunits and the CTD and suggest that a combination of competitive interactions and conformational changes that facilitate holoenzyme formation underlie the mechanism of transcription regulation by Mediator.
2. MED1 (Mediator of RNA polymerase II transcription subunit 1) is a component of [this complex].
  Evidence (PMID 28467824; Homo sapiens): Mediator is a multiprotein co-activator that binds the transcription pre-initiation complex (PIC) and regulates RNA polymerase (Pol) II. The Mediator head and middle modules form the essential core Mediator (cMed), whereas the tail and kinase modules play regulatory roles.
3. MED10 (Mediator of RNA polymerase II transcription subunit 10) is a component of [this complex].
  Evidence (PMID 28467824; Homo sapiens): Mediator is a multiprotein co-activator that binds the transcription pre-initiation complex (PIC) and regulates RNA polymerase (Pol) II. The Mediator head and middle modules form the essential core Mediator (cMed), whereas the tail and kinase modules play regulatory roles.
4. MED11 (Mediator of RNA polymerase II transcription subunit 11) is a component of [this complex].
  Evidence (PMID 28467824; Homo sapiens): Mediator is a multiprotein co-activator that binds the transcription pre-initiation complex (PIC) and regulates RNA polymerase (Pol) II. The Mediator head and middle modules form the essential core Mediator (cMed), whereas the tail and kinase modules play regulatory roles.
5. MED14 (Mediator of RNA polymerase II transcription subunit 14) is a component of [this complex].
  Evidence (PMID 28467824; Homo sapiens): Mediator is a multiprotein co-activator that binds the transcription pre-initiation complex (PIC) and regulates RNA polymerase (Pol) II. The Mediator head and middle modules form the essential core Mediator (cMed), whereas the tail and kinase modules play regulatory roles.
6. MED15 (Mediator of RNA polymerase II transcription subunit 15) is a component of [this complex].
  Evidence (PMID 28467824; Homo sapiens): Mediator is a multiprotein co-activator that binds the transcription pre-initiation complex (PIC) and regulates RNA polymerase (Pol) II. The Mediator head and middle modules form the essential core Mediator (cMed), whereas the tail and kinase modules play regulatory roles.
7. MED16 (Mediator of RNA polymerase II transcription subunit 16) is a component of [this complex].
  Evidence (PMID 28467824; Homo sapiens): Mediator is a multiprotein co-activator that binds the transcription pre-initiation complex (PIC) and regulates RNA polymerase (Pol) II. The Mediator head and middle modules form the essential core Mediator (cMed), whereas the tail and kinase modules play regulatory roles.
8. MED17 (Mediator of RNA polymerase II transcription subunit 17) is a component of [this complex].
  Evidence (PMID 28467824; Homo sapiens): Mediator is a multiprotein co-activator that binds the transcription pre-initiation complex (PIC) and regulates RNA polymerase (Pol) II. The Mediator head and middle modules form the essential core Mediator (cMed), whereas the tail and kinase modules play regulatory roles.
9. MED18 (Mediator of RNA polymerase II transcription subunit 18) is a component of [this complex].
  Evidence (PMID 28467824; Homo sapiens): Mediator is a multiprotein co-activator that binds the transcription pre-initiation complex (PIC) and regulates RNA polymerase (Pol) II. The Mediator head and middle modules form the essential core Mediator (cMed), whereas the tail and kinase modules play regulatory roles.
10. MED19 (Mediator of RNA polymerase II transcription subunit 19) is a component of [this complex].
  Evidence (PMID 28467824; Homo sapiens): Mediator is a multiprotein co-activator that binds the transcription pre-initiation complex (PIC) and regulates RNA polymerase (Pol) II. The Mediator head and middle modules form the essential core Mediator (cMed), whereas the tail and kinase modules play regulatory roles.
11. MED20 (Mediator of RNA polymerase II transcription subunit 20) is a component of [this complex].
  Evidence (PMID 28467824; Homo sapiens): Mediator is a multiprotein co-activator that binds the transcription pre-initiation complex (PIC) and regulates RNA polymerase (Pol) II. The Mediator head and middle modules form the essential core Mediator (cMed), whereas the tail and kinase modules play regulatory roles.
12. MED21 (Mediator of RNA polymerase II transcription subunit 21) is a component of [this complex].
  Evidence (PMID 28467824; Homo sapiens): Mediator is a multiprotein co-activator that binds the transcription pre-initiation complex (PIC) and regulates RNA polymerase (Pol) II. The Mediator head and middle modules form the essential core Mediator (cMed), whereas the tail and kinase modules play regulatory roles.
13. MED22 (Mediator of RNA polymerase II transcription subunit 22) is a component of [this complex].
  Evidence (PMID 28467824; Homo sapiens): Mediator is a multiprotein co-activator that binds the transcription pre-initiation complex (PIC) and regulates RNA polymerase (Pol) II. The Mediator head and middle modules form the essential core Mediator (cMed), whereas the tail and kinase modules play regulatory roles.
14. MED23 (Mediator of RNA polymerase II transcription subunit 23) is a component of [this complex].
  Evidence (PMID 28467824; Homo sapiens): Mediator is a multiprotein co-activator that binds the transcription pre-initiation complex (PIC) and regulates RNA polymerase (Pol) II. The Mediator head and middle modules form the essential core Mediator (cMed), whereas the tail and kinase modules play regulatory roles.
15. MED24 (Mediator of RNA polymerase II transcription subunit 24) is a component of [this complex].
  Evidence (PMID 28467824; Homo sapiens): Mediator is a multiprotein co-activator that binds the transcription pre-initiation complex (PIC) and regulates RNA polymerase (Pol) II. The Mediator head and middle modules form the essential core Mediator (cMed), whereas the tail and kinase modules play regulatory roles.
16. MED25 (Mediator of RNA polymerase II transcription subunit 25) is a component of [this complex].
  Evidence (PMID 28467824; Homo sapiens): Mediator is a multiprotein co-activator that binds the transcription pre-initiation complex (PIC) and regulates RNA polymerase (Pol) II. The Mediator head and middle modules form the essential core Mediator (cMed), whereas the tail and kinase modules play regulatory roles.
17. MED26 (Mediator of RNA polymerase II transcription subunit 26) is a component of [this complex].
  Evidence (PMID 28467824; Homo sapiens): Mediator is a multiprotein co-activator that binds the transcription pre-initiation complex (PIC) and regulates RNA polymerase (Pol) II. The Mediator head and middle modules form the essential core Mediator (cMed), whereas the tail and kinase modules play regulatory roles.
18. MED27 (Mediator of RNA polymerase II transcription subunit 27) is a component of [this complex].
  Evidence (PMID 28467824; Homo sapiens): Mediator is a multiprotein co-activator that binds the transcription pre-initiation complex (PIC) and regulates RNA polymerase (Pol) II. The Mediator head and middle modules form the essential core Mediator (cMed), whereas the tail and kinase modules play regulatory roles.
19. MED28 (Mediator of RNA polymerase II transcription subunit 28) is a component of [this complex].
  Evidence (PMID 28467824; Homo sapiens): Mediator is a multiprotein co-activator that binds the transcription pre-initiation complex (PIC) and regulates RNA polymerase (Pol) II. The Mediator head and middle modules form the essential core Mediator (cMed), whereas the tail and kinase modules play regulatory roles.
20. MED29 (Mediator of RNA polymerase II transcription subunit 29) is a component of [this complex].
  Evidence (PMID 28467824; Homo sapiens): Mediator is a multiprotein co-activator that binds the transcription pre-initiation complex (PIC) and regulates RNA polymerase (Pol) II. The Mediator head and middle modules form the essential core Mediator (cMed), whereas the tail and kinase modules play regulatory roles.
21. MED30 (Mediator of RNA polymerase II transcription subunit 30) is a component of [this complex].
  Evidence (PMID 28467824; Homo sapiens): Mediator is a multiprotein co-activator that binds the transcription pre-initiation complex (PIC) and regulates RNA polymerase (Pol) II. The Mediator head and middle modules form the essential core Mediator (cMed), whereas the tail and kinase modules play regulatory roles.
22. MED31 (Mediator of RNA polymerase II transcription subunit 31) is a component of [this complex].
  Evidence (PMID 28467824; Homo sapiens): Mediator is a multiprotein co-activator that binds the transcription pre-initiation complex (PIC) and regulates RNA polymerase (Pol) II. The Mediator head and middle modules form the essential core Mediator (cMed), whereas the tail and kinase modules play regulatory roles.
23. MED4 (Mediator of RNA polymerase II transcription subunit 4) is a component of [this complex].
  Evidence (PMID 28467824; Homo sapiens): Mediator is a multiprotein co-activator that binds the transcription pre-initiation complex (PIC) and regulates RNA polymerase (Pol) II. The Mediator head and middle modules form the essential core Mediator (cMed), whereas the tail and kinase modules play regulatory roles.
24. MED6 (Mediator of RNA polymerase II transcription subunit 6) is a component of [this complex].
  Evidence (PMID 28467824; Homo sapiens): Mediator is a multiprotein co-activator that binds the transcription pre-initiation complex (PIC) and regulates RNA polymerase (Pol) II. The Mediator head and middle modules form the essential core Mediator (cMed), whereas the tail and kinase modules play regulatory roles.
25. MED7 (Mediator of RNA polymerase II transcription subunit 7) is a component of [this complex].
  Evidence (PMID 28467824; Homo sapiens): Mediator is a multiprotein co-activator that binds the transcription pre-initiation complex (PIC) and regulates RNA polymerase (Pol) II. The Mediator head and middle modules form the essential core Mediator (cMed), whereas the tail and kinase modules play regulatory roles.
26. MED8 (Mediator of RNA polymerase II transcription subunit 8) is a component of [this complex].
  Evidence (PMID 28467824; Homo sapiens): Mediator is a multiprotein co-activator that binds the transcription pre-initiation complex (PIC) and regulates RNA polymerase (Pol) II. The Mediator head and middle modules form the essential core Mediator (cMed), whereas the tail and kinase modules play regulatory roles.
27. MED9 (Mediator of RNA polymerase II transcription subunit 9) is a component of [this complex].
  Evidence (PMID 28467824; Homo sapiens): Mediator is a multiprotein co-activator that binds the transcription pre-initiation complex (PIC) and regulates RNA polymerase (Pol) II. The Mediator head and middle modules form the essential core Mediator (cMed), whereas the tail and kinase modules play regulatory roles.

Regulated entity: Core mediator complex
Identifier: SIGNOR-C405
Members: MED19, MED7, MED14, MED24, MED6, MED26, MED21, MED22, MED1, MED27, MED25, MED8, MED30, MED15, MED10, MED18, MED28, MED20, MED4, MED17, MED9, MED29, MED11, MED23, MED16, MED31